A biochemical reaction

Equation:
7,8-Dihydroneopterin 3'-triphosphate <=> 6-Pyruvoyltetrahydropterin + Triphosphate

Compounds:
Triphosphate (C00536, H5P3O10)
6-Pyruvoyltetrahydropterin (C03684, C9H11N5O3)
7,8-Dihydroneopterin 3'-triphosphate (C04895, C9H16N5O13P3)

Substrate-product pairs:
6-Pyruvoyltetrahydropterin / 7,8-Dihydroneopterin 3'-triphosphate (RC01117)

Pathways:
Folate biosynthesis (map00790)
Metabolic pathways (map01100)
Biosynthesis of cofactors (map01240)

Modules:
Tetrahydrobiopterin biosynthesis, GTP => BH4 (M00842)
L-threo-Tetrahydrobiopterin biosynthesis, GTP => L-threo-BH4 (M00843)

Name of this reaction: 2-amino-4-hydroxy-6-(erythro-1,2,3-trihydroxypropyl) dihydropteridine triphosphate lyase
KEGG reaction R04286

Enzymes:
4.6.1.11 Transferred to (EC 4.2.3.12)

Orthologs:
6-pyruvoyltetrahydropterin/6-carboxytetrahydropterin synthase (queD, ptpS, K01737): human PTS; E. coli queD
dihydroneopterin triphosphate aldolase (PTPS-III) / 6-pyruvoyltetrahydropterin synthase (PTPS, K22101)

Cross-references:
RHEA: 22051
